Relations of Homo sapiens MAB21L4 in Comparative Toxicogenomics Database, through Pathway Commons
Gene-to-gene relations here were derived automatically, often by joining two papers through a shared chemical. They need not mean that one gene acts on the other.

MAB21L4 has its expression controlled by TGFB1 [PMID 30165855].
MAB21L4 is affected by (+)-catechin [PMID 24763279]; 17beta-estradiol [PMID 23019147, 30165855, 31614463]; Lactic Acid [PMID 30851411]; Lasiocarpine [PMID 32234424]; N-Nitrosopyrrolidine [PMID 32234424]; O-methyleugenol [PMID 32234424]; aflatoxin B1 [PMID 21641981]; all-trans-retinoic acid [PMID 16249480]; benzo[a]pyrene [PMID 21871943, 22316170, 27901495, 32234424]; birabresib [PMID 35486664]; bisphenol A [PMID 32387340]; copper(II) sulfate [PMID 19549813]; crocidolite asbestos [PMID 25351596]; dinophysistoxin 1 [PMID 28939011]; ethylparaben [PMID 37690743]; genistein [PMID 23019147]; menadione [PMID 20044591]; paracetamol [PMID 22230336, 26690555, 29067470]; sodium arsenite [PMID 29301061, 37682722]; tebuconazole [PMID 30458266]; valproic acid [PMID 29154799].